NVJ2 (SGD:S000006295)
GO-CAM causal activity model. Organism: Saccharomyces cerevisiae S288C.

Annotated activities:
- NVJ2 has lipid binding [direct assay: PMID 22250200]
- NVJ2 acts in organelle localization by membrane tethering [mutant phenotype: PMID 28011845]
Other statements:
- NVJ2 (located in cell periphery) [high throughput direct assay: PMID 26928762]
- NVJ2 (located in endoplasmic reticulum) [high throughput direct assay: PMID 14562095]
- NVJ2 (located in endoplasmic reticulum) [high throughput direct assay: PMID 26928762]
- NVJ2 (located in nucleus-vacuole junction) [direct assay: PMID 22250200]